Automatic matches of the figure's words to Homo sapiens gene names (unchecked): PARP16, PARP3, PARP1, BRCA1, TIPARP, PARP4, PARP10, PARP15, TNKS, PARP6, PARP14, PARP12, PARP8, PARP11, PARP2, PARP9, BRCA2, TNKS2

Caption: Mechanism for synthetic lethality in breast cancer susceptibility gene (BRCA) 1/2 deficient cancer. Poly ADR-ribose polymerase (PARP) inhibition produces tumor-selective synthetic lethaity. When PARP action is inhibited, SS are converted to double strand break (DSB) at replication. In cells with functional HR pathway, the DSB will be repaired. In cells with a dysfunctional HR pathway, as is the case with BRCA 1 and 2, the lesions go unrepaired and cell death ensues. HR, homologous recombination; SSB, single-strand break. Reprinted from Saijo [].
Paper: Beyond angiogenesis blockade: targeted therapy for advanced cervical cancer. Ramez N. Eskander, et al. J Gynecol Oncol. 2014 Jul;25(3):249-259. PMC4102744, Fig. 4
Pathway figure: Mechanism for synthetic lethality in breast cancer susceptibility gene (BRCA) 1/2 deficient cancer
